GSTA2 (glutathione S-transferase alpha 2)
Signalling relations curated in SPIKE. Organism: Homo sapiens.

- Member of: Cytosolic GST [cytosol] (family)
- Upstream: PPARG activates (+) GSTA2 by transcription regulation [Park 2004, PMID 15150131]